Curated chemical-gene interactions, Comparative Toxicogenomics Database
Organism: Canis lupus familiaris

Effects on cell and tissue processes:
- the compound inhibits the reaction [favipiravir results in increased negative regulation of viral process], in Madin Darby Canine Kidney Cells (PMID 15728892)
- the compound inhibits the reaction [Ribavirin results in increased negative regulation of viral process], in Madin Darby Canine Kidney Cells (PMID 15728892)

Compound: 2'-deoxyadenosine (MeSH C058118)
